Pathway figure: Alternation in the cellular metabolic pathways induced by viral infections
Paper: SARS-CoV-2 and Glutamine: SARS-CoV-2 Triggered Pathogenesis via Metabolic Reprograming of Glutamine in Host Cells. Shiv Bharadwaj, et al. Front Mol Biosci. 2020;7:627842. PMC7873863, F1

Caption: Alternation in the cellular metabolic pathways induced by viral infections. #Flavivirus family; &virus reduced this metabolic activity, @KSHV enhance the lipid synthesis pathway and retarded the synthesis of cholesterol; *Herpesvirus family (Thaker et al., ). ADWT, Wild-type adenovirus; DENV, Dengue virus; EBV, Epstein-Barr virus; Flu, Influenza virus; HBV, Hepatitis B virus; HCV, Hepatitis C virus; HSV-1, Herpes simplex virus 1; HPV, Human papillomavirus; HCMV, Human cytomegalovirus; HTLV-1, Human T-lymphotropic virus 1; KSHV, Kaposi's sarcoma-associated herpesvirus; MCPyV, Merkel cell polyomavirus; WSSV, White spot syndrome virus; and ZIKV, Zika virus.
